Beta-1,4-galactosyltransferase 2 (gene B4GALT2, UniProt O60909, HMDBP00371, locus 1p34-p33); also called Beta-1,4-GalTase 2, Beta-N-acetylglucosaminyl-glycolipid beta-1,4-galactosyltransferase, Beta-N-acetylglucosaminylglycopeptide beta-1,4-galactosyltransferase, Beta4Gal-T2, Lactose synthase A protein, N-acetyllactosamine synthase, Nal synthase, UDP-Gal:beta-GlcNAc beta-1,4-galactosyltransferase 2, UDP-galactose:beta-N-acetylglucosamine beta-1,4-galactosyltransferase 2, b4Gal-T2

Organism: Homo sapiens
EC: 2.4.1.-, 2.4.1.38, 2.4.1.22, 2.4.1.90
Location: Single-pass type II membrane protein; Golgi apparatus; Golgi stack membrane
General function: Involved in transferase activity, transferring glycosyl groups
Specific function: Responsible for the synthesis of complex-type N-linked oligosaccharides in many glycoproteins as well as the carbohydrate moieties of glycolipids. Can produce lactose.
Domains: Galactosyl_T_2 (PF02709)

Reactions:
UDP-D-galactose + Lc3Cer = UDP+Paragloboside (experimental data; R05977)
UDP-D-galactose+ = UDP+ (experimental data; R05989)
UDP-D-galactose+ = UDP+ (experimental data; R09299)
reaction R00503 (experimental data)
Uridine diphosphategalactose + N-acetyl-beta-D-glucosaminylglycopeptide = Uridine 5'-diphosphate + beta-D-galactosyl-(1->4)-N-acetyl-beta-D-glucosaminylglycopeptide (experimental data)

Associated metabolites:
Manganese; N-Acetyllactosamine; N-Acetyl-D-glucosamine (PMID 17139284, 17016423); D-Glucose; Alpha-Lactose; Uridine 5'-diphosphate; Uridine diphosphategalactose; beta-Lactose

Pathways:
Galactose metabolism (map00052); Glycosaminoglycan biosynthesis - keratan sulfate (map00533); Glycosphingolipid biosynthesis - lacto and neolacto series (map00601); N-Glycan biosynthesis (map00510); Other types of O-glycan biosynthesis (map00514); protein glycosylation

Gene Ontology:
Biological process: post-translational protein modification; protein N-linked glycosylation via asparagine; keratan sulfate biosynthetic process
Cellular component: Golgi cisterna membrane; Golgi membrane; integral to membrane
Function: catalytic activity; transferase activity; transferase activity, transferring glycosyl groups
Molecular function: lactose synthase activity; beta-N-acetylglucosaminylglycopeptide beta-1,4-galactosyltransferase activity; N-acetyllactosamine synthase activity; metal ion binding; galactosyltransferase activity
Process: primary metabolic process; carbohydrate metabolic process; metabolic process

References:
PMID 14702039, PMID 15489334, PMID 16710414, PMID 17974005, PMID 9405390, PMID 9597550, PMID 11588157, PMID 10580128